Pathway: CTP biosynthesis via de novo pathway
Organism: Brucella anthropi (strain ATCC 49188 / DSM 6882 / CCUG 24695 / JCM 21032 / LMG 3331 / NBRC 15819 / NCTC 12168 / Alc 37) (Ochrobactrum anthropi)

Class: Pyrimidine metabolism

Sub-pathway: UDP from UMP (UMPK route)
Step 1 of 1: Uridylate kinase, gene pyrH (Oant_2031), UniProt A6X0J3, EC 2.7.4.22
  UMP + ATP = UDP + ADP [RHEA:24400]
  Regulation: Allosterically activated by GTP. Inhibited by UTP.
  Location: Cytoplasm
  Evidence for the pathway: by sequence model

Sub-pathway: CTP from UDP
Step 2 of 2: CTP synthase, gene pyrG (Oant_2054), UniProt A6X0L6, EC 6.3.4.2
  UTP + L-glutamine + ATP + H2O = CTP + L-glutamate + ADP + phosphate + 2 H(+) [RHEA:26426]
  L-glutamine + H2O = L-glutamate + NH4(+) [RHEA:15889]
  UTP + NH4(+) + ATP = CTP + ADP + phosphate + 2 H(+) [RHEA:16597]
  Regulation: Allosterically activated by GTP, when glutamine is the substrate; GTP has no effect on the reaction when ammonia is the substrate. The allosteric effector GTP functions by stabilizing the protein conformation that binds the tetrahedral intermediate(s) formed during glutamine hydrolysis. Inhibited by the product CTP, via allosteric rather than competitive inhibition.
  Evidence for the pathway: by sequence model
